Equation: oxalate + O2 + 2 H(+) = H2O2 + 2 CO2
Left side:
- oxalate [oxalate(2−)]: CHEBI:30623; formula C2O4, charge -2; SMILES O=C([O-])C(=O)[O-]
- O2 [dioxygen]: CHEBI:15379; formula O2, charge 0; SMILES O=O
- 2 x H(+) [hydron]: CHEBI:15378; formula H, charge 1; SMILES [H+]
Right side:
- H2O2 [hydrogen peroxide]: CHEBI:16240; formula H2O2, charge 0; SMILES OO
- 2 x CO2 [carbon dioxide]: CHEBI:16526; formula CO2, charge 0; SMILES O=C=O
Reaction SMILES (left to right): O=C([O-])C(=O)[O-].O=O.[H+].[H+]>>[H]OO[H].O=C=O.O=C=O
Status: approved, chemically balanced.

Enzymes curated in Swiss-Prot (4 proteins, 2 organisms):
- Hordeum vulgare (Barley): (P45850; experimental; PMID:11062559, PMID:16291738); (P45851)
- Triticum aestivum (Wheat): (P15290); (P26759)

Literature: PMID:9143327, PMID:10493928

Enzyme classification: EC 1.2.3.4, oxalate oxidase
Gene Ontology function: GO:0050162 oxalate oxidase activity
Cross-references: MetaCyc OXALATE-OXIDASE-RXN; KEGG R00273
Rhea entry RHEA:21880.
